ENV11 (SGD:S000003303)
GO-CAM causal activity model. Organism: Saccharomyces cerevisiae S288C.

Annotated activities:
- ENV11 acts in vacuolar protein processing [PMID 21912603]
- ENV11 acts in vacuole organization [PMID 21912603]
- ENV11 has zinc ion binding [PMID 30358795]
Other statements:
- ENV11 (located in nucleus) [PMID 14562095]